microRNA 483
KEGG ortholog K17137
Symbol: MIR483

[Pathways]
- MicroRNAs in cancer (map05206)

[Functional classification]
- KEGG Orthology (KO) > Brite Hierarchies > Protein families: signaling and cellular processes > Exosome
- KEGG Orthology (KO) > Brite Hierarchies > RNA family > Non-coding RNAs
- Exosome > Exosomal RNA > Exosomal RNA of saliva
- Exosome > Exosomal RNA > Exosomal RNA of ovarian cancer cells
- Exosome > Exosomal RNA > Exosomal RNA of hepatic cancer cells
- Exosome > Exosomal RNA > Exosomal RNA of lung cancer cells
- Non-coding RNAs > Other eukaryotic RNA > Micro RNA

[Genes in model organisms]
- Homo sapiens (human): MIR483
- Mus musculus (house mouse): Mir483
- Rattus norvegicus (rat): Mir483

[References]
- Han K et al. Human-specific regulation of MeCP2 levels in fetal brains by microRNA miR-483-5p. Genes Dev 27:485-90 (2013) doi:10.1101/gad.207456.112
